Data on one enzyme class from the literature (BRENDA) (part 1 of 2)

Reaction and mechanism:
- 3'-phosphoadenylyl sulfate + a galactosylceramide = adenosine 3',5'-bisphosphate + a galactosylceramidesulfate (the N-glycosylation of Asn-312 and Asn-66 is necessary to form a fully active enzyme); Mus musculus [Eckhardt 2002]

Natural substrates and products:
- CST catalyzes the 3'-sulfation of galactose residues in several glycolipids, its major product in the mammalian brain is sulfatide, which is an essential myelin component; Mus musculus [Yaghootfam 2007]
- enzyme is a key enzyme in the biosynthesis of sulfoglycolipids; Mus musculus [Hirahara 2000]
- enzyme is responsible for the synthesis of the major mammalian testicular glycolipid, sulfogalactosylglycerol and is an early marker of differentiation during spermatogenesis; Rattus norvegicus [Sakac 1989, Taylor 1987]
- enzyme regulates the sulfation of glycolipids; Rattus norvegicus [Tennekoon 1985]
- sulfatide synthesis from galactosylceramides; Mus musculus [Zhang 2009]
- the enzyme is possibly involved in the biosynthesis of the biologically relevant trehalose sulfolipids of the cell wall; Mycobacterium tuberculosis [Rivera-Marrero 2002]
- the final step in synthesis of the glycosphingolipid beta-galactosylceramide-3-O-sulfate is performed by cerebroside sulfotransferase; Homo sapiens [Roeske-Nielsen 2009]
- 3'-phosphoadenylyl sulfate + a galactosylceramide -> adenosine 3',5'-bisphosphate + a galactosylceramidesulfate; Mus musculus, Canis lupus familiaris, Homo sapiens [Yaghootfam 2007, Niimura 2008, Hayashi 2007, Hoshi 2007, Palavicini 2016]
- 3'-phosphoadenylyl sulfate + galactoscerebroside -> adenosine 3',5'-bisphosphate + galactocerebroside 3-sulfate (galactocerebroside and sulfatide are two major glycolipids in myelin, absence of sulfatide in CST-deficient mice causes axonal disorders); Mus musculus [Hoshi 2007]
- 3'-phosphoadenylyl sulfate + galactosylceramide -> adenosine 3',5'-bisphosphate + galactosylceramide 3'-sulfate; Homo sapiens [Hayashi 2007]
- galactocerebroside + 3'-phosphoadenylylsulfate -> sulfogalactoglycerolipid + adenosine 3',5'-bisphosphate; Rattus norvegicus, Homo sapiens [McKhann 1965, Taylor 1987, Honke 1997]
- galactocerebroside + 3'-phosphoadenylylsulfate -> sulfogalactoglycerolipid + adenosine 3',5'-bisphosphate (enzyme catalyses the biosynthesis of sulfatides, sulfatides are important components of myelin); Mus musculus [Sundaram 1992, Eckhardt 2002]

Substrates and products:
- no substrate are globotriaosylceramide, galactose and lactose; Homo sapiens [Honke 1996]
- no substrate is 3-sulfate galactosylceramide; Mycobacterium tuberculosis [Rivera-Marrero 2002]
- 3'-phosphoadenylyl sulfate + a galactosylceramide -> adenosine 3',5'-bisphosphate + a galactosylceramidesulfate; Mus musculus [Sundaram 1992]
- 3'-phosphoadenylyl sulfate + a glucosylceramide -> adenosine 3',5'-bisphosphate + a glucosylceramidesulfate (glucosylceramide sulfate accumulates under hypotonic condition); Canis lupus familiaris [Niimura 2008]
- 3'-phosphoadenylyl sulfate + cerebroside -> adenosine 3',5'-bisphosphate + cerebroside 3-sulfate; Mus musculus, Homo sapiens [Sundaram 1992, Li 2015]
- 3'-phosphoadenylyl sulfate + galactoscerebroside -> adenosine 3',5'-bisphosphate + galactocerebroside 3-sulfate; Mus musculus [Hoshi 2007]
- 3'-phosphoadenylyl sulfate + galactosylceramide -> adenosine 3',5'-bisphosphate + galactosylceramide sulfate; Mus musculus [Nagai 2010]
- 3'-phosphoadenylyl sulfate + psychosine -> adenosine 3',5'-bisphosphate + psychosine 3-sulfate; Homo sapiens [Li 2015]
- galactocerebroside + 3'-phosphoadenylylsulfate -> galactocerebroside 3-sulfate + adenosine 3',5'-bisphosphate; Rattus norvegicus, Mus musculus [McKhann 1965, Tennekoon 1978, Sundaram 1992, Burkart 1977, Eckhardt 2002]
- galactoglycerolipid + 3'-phosphoadenylylsulfate -> sulfogalactoglycerolipid + adenosine 3',5'-bisphosphate; Rattus norvegicus [Taylor 1987]
- galactosyl 1-alkyl-2-acyl-sn-glycerol + 3'-phosphoadenylylsulfate -> galactosyl 1-alkyl-2-acyl-sn-glycerol sulfate + adenosine 3',5'-bisphosphate; Homo sapiens, Mus musculus [Honke 1996, Eckhardt 2002]
- galactosyl diacylglycerol + 3'-phosphoadenylylsulfate -> galactosyl diacylglycerol sulfate + adenosine 3',5'-bisphosphate; Homo sapiens [Honke 1996]
- galactosylceramide + 3'-phosphoadenylylsulfate -> galactosylceramide sulfate + adenosine 3',5'-bisphosphate; Homo sapiens [Kobayashi 1994, Farrer 1995]
- galactosylceramide + 3'-phosphoadenylylsulfate -> galactosylceramide sulfate + adenosine 3',5'-bisphosphate (best substrate); Homo sapiens [Honke 1996]
- galactosylceramide + 3'-phosphoadenylylsulfate -> galactosylceramide sulfate + adenosine 3',5'-bisphosphate (biotinylated and light-sensitive azido derivatives of lysogalactosylceramide are synthesized by the crude enzyme preparation, these derivatives remain effective substrates for the testicular enzyme); Rattus norvegicus, Mus musculus [Lingwood 1986, Tennekoon 1985, Burkart 1977]
- galactosylceramide + 3'-phosphoadenylylsulfate -> galactosylceramide sulfate + adenosine 3',5'-bisphosphate (substrates are galactosylceramide type I and II , sulfation may occur at C-3 of the galactose); Mycobacterium tuberculosis [Rivera-Marrero 2002]
- glucosylceramide + 3'-phosphoadenylylsulfate -> glucosylceramide sulfate + adenosine 3',5'-bisphosphate; Mycobacterium tuberculosis [Rivera-Marrero 2002]
- lactosylceramide + 3'-phosphoadenylylsulfate -> lactosylceramide sulfate + adenosine 3',5'-bisphosphate; Homo sapiens [Kobayashi 1994]
- lactosylceramide + 3'-phosphoadenylylsulfate -> lactosylceramide sulfate + adenosine 3',5'-bisphosphate (second best substrate); Homo sapiens [Honke 1996]

Metals and ions:
- Ca2+ (1-10 mM and 20-35 mM: enhancement); Rattus norvegicus [Tennekoon 1985]
- KCl (stimulates); Mus musculus [Burkart 1977]
- Mg2+ (1-10 mM: enhances activity, 20-35 mM: inhibition); Rattus norvegicus [Tennekoon 1985]
- Mg2+ (MgCl2 stimulates); Mus musculus [Burkart 1977]
- Mn2+ (1-10 mM: enhances activity, 20-35 mM: inhibition); Rattus norvegicus [Tennekoon 1985]
- Mn2+ (MnCl2 stimulates); Mus musculus [Burkart 1977]
- NaCl (stimulates); Mus musculus [Burkart 1977]

Activators (+):
- a testicular protein kinase activity is capable of stimulating the activity in vitro; Rattus norvegicus [Sakac 1989]
- hepatocyte growth factor significantly increases the enzyme activity, 50 ng/ml increases the enzyme activity 2.5fold; Homo sapiens [Kobayashi 1994]
- purification of an activator protein with MW 22000, glycoprotein, trimer: 3 * 8000, from human liver; Homo sapiens [Mitsuyama 1985]
- ATP; Mus musculus [Sundaram 1992]
- ATP (enzyme activity is in vitro dependent on ATP); Rattus norvegicus [Taylor 1987]
- ATP (up to 4 mM stimulates); Mus musculus [Burkart 1977]
- NaCl (activation at concentration up to 0.1 M); Homo sapiens [Honke 1996]
- Triton X-100 (0.4% Triton X-100 is optimal for enzyme activity); Mus musculus [Burkart 1977]
- vitamin K1 (with phosphate, activates purified preparation); Mus musculus [Sundaram 1992]

Inhibitors (-):
- not: 2'-phosphoadenosine 5'-phosphate, fluorosulfonylbenzoyladenosine; Rattus norvegicus [Tennekoon 1985]
- 1-amino-4-bromoanthraquinone 2-sulfonic acid; Rattus norvegicus [Zaruba 1985]
- 1-Anilinonaphthalene 8-sulfonic acid; Rattus norvegicus [Zaruba 1985]
- 2,4,5,7-Tetraiodofluorescein; Rattus norvegicus [Zaruba 1985]
- 2-Deoxy-3'-phosphoadenosine 5'-phosphate; Rattus norvegicus [Tennekoon 1985]
- 3'-phosphoadenosine 5'-phosphate; Rattus norvegicus [Tennekoon 1985]
- ADP; Mus musculus [Burkart 1977]
- brefeldin A; Homo sapiens [Farrer 1995]
- Cibacron blue F3GA; Rattus norvegicus [Zaruba 1985]
- Congo red; Rattus norvegicus [Zaruba 1985]
- Congo red (uncompetitive inhibition); Homo sapiens [Li 2015]
- Green A; Rattus norvegicus [Zaruba 1985]
- guanosine 3',5'-diphosphate; Rattus norvegicus [Tennekoon 1985]
- Mg2+ (1-10 mM: enhances activity, 20-35 mM: inhibition); Rattus norvegicus [Tennekoon 1985]
- Mn2+ (1-10 mM: enhances activity, 20-35 mM: inhibition); Rattus norvegicus [Tennekoon 1985]
- NaCl (inhibition at concentration above 0.1 M); Homo sapiens [Honke 1996]
- Orange A; Rattus norvegicus [Zaruba 1985]
- Procion red; Rattus norvegicus [Zaruba 1985]

Ki:
- 0.0012 mM for Procion red (pH 6.2, 37°C); Rattus norvegicus [Zaruba 1985]
- 0.006 mM for Green A (pH 6.2, 37°C); Rattus norvegicus [Zaruba 1985]
- 0.012 mM for 2,4,5,7-Tetraiodofluorescein (pH 6.2, 37°C); Rattus norvegicus [Zaruba 1985]
- 0.021 mM for Cibacron blue F3GA (pH 6.2, 37°C, meta isomer); Rattus norvegicus [Zaruba 1985]
- 0.029 mM for Cibacron blue F3GA (pH 6.2, 37°C, para isomer); Rattus norvegicus [Zaruba 1985]
- 0.034 mM for guanosine 3',5'-diphosphate (pH 6.2, 37°C); Rattus norvegicus [Tennekoon 1985]
- 0.041 mM for Congo red (pH 6.2, 37°C); Rattus norvegicus [Zaruba 1985]
- 0.1 mM for 1-amino-4-bromoanthraquinone 2-sulfonic acid (pH 6.2, 37°C); Rattus norvegicus [Zaruba 1985]
- 0.138 mM for Orange A (pH 6.2, 37°C); Rattus norvegicus [Zaruba 1985]
- 0.3 mM for 3'-phosphoadenosine 5'-phosphate (pH 6.2, 37°C); Rattus norvegicus [Tennekoon 1985]
- 0.54 mM for 1-Anilinonaphthalene 8-sulfonic acid (pH 6.2, 37°C); Rattus norvegicus [Zaruba 1985]

IC50:
- 0.0381 mM for Congo red (at pH 7.1 and 37°C); Homo sapiens [Li 2015]

KM:
- 0.0009 mM for 3'-phosphoadenylylsulfate; Rattus norvegicus [Tennekoon 1978]
- 0.0012 mM for 3'-phosphoadenylylsulfate (pH 7.0, 37°C); Mus musculus [Sundaram 1992]
- 0.002 mM for galactocerebroside; Rattus norvegicus [Tennekoon 1978]
- 0.0052 mM for 3'-phosphoadenylylsulfate (pH 6.2, 37°C); Rattus norvegicus [Tennekoon 1985]
- 0.025 mM for 3'-phosphoadenylylsulfate (pH 6.5, 37°C); Homo sapiens [Honke 1996]
- 0.026 mM for cerebroside (pH 7.0, 37°C); Mus musculus [Sundaram 1992]
- 0.027 mM for galactosylceramide (pH 6.5, 37°C); Homo sapiens [Honke 1996]
- 0.0603 mM for cerebroside (at pH 7.1 and 37°C); Homo sapiens [Li 2015]
- 0.103 mM for psychosine (at pH 7.1 and 37°C); Homo sapiens [Li 2015]

Specific activity:
- in vitro assay; Mus musculus [Burkart 1977]
- 0.000000011 µmol/min/mg (crude CST preparation, 44°C, 10 min + 32°C, 60 min); Mus musculus [Nagai 2010]
- 0.000000016 µmol/min/mg (seminiferous tubule, 44°C, 10 min + 32°C, 60 min); Mus musculus [Nagai 2010]
- 0.000000022 µmol/min/mg (crude CST preparation, 37°C, 70 min); Mus musculus [Nagai 2010]
- 0.000000063 µmol/min/mg (crude CST prepared from mouse kidney homogenates, 37°C, 70 min); Mus musculus [Nagai 2010]
- 0.000000093 µmol/min/mg (seminiferous tubule, 37°C, 70 min); Mus musculus [Nagai 2010]
- 0.000000125 µmol/min/mg (crude CST preparation, 32°C, 70 min); Mus musculus [Nagai 2010]
- 0.000000232 µmol/min/mg (crude CST prepared from mouse kidney homogenates, 32°C, 70 min); Mus musculus [Nagai 2010]
- 0.000000238 µmol/min/mg (crude CST prepared from mouse kidney homogenates, untreated); Mus musculus [Nagai 2010]
- 0.00000025 µmol/min/mg (seminiferous tubule, 32°C, 70 min); Mus musculus [Nagai 2010]
- 0.000000343 µmol/min/mg (crude CST preparation, untreated); Mus musculus [Nagai 2010]
- 0.000000365 µmol/min/mg (seminiferous tubule, untreated); Mus musculus [Nagai 2010]
- 1.2 µmol/min/mg; Homo sapiens [Honke 1996]

Function:
- analysis of the major CNS myelin proteins and the major lipids enriched in the myelin in a spatiotemporal manner, overview; Mus musculus [Palavicini 2016]
- malfunction (CST knockout (CST-/-) mice, in which sulfatide is completely depleted, are born healthy, but display myelin abnormalities and progressive tremors starting at 4-6 weeks of age. A one-third reduction of the major compact-myelin proteins (myelin basic protein, MBP, and proteolipid protein, PLP) and an equivalent post-developmental loss of myelin lipids is detected, providing the molecular basis behind the thinner myelin sheaths. Lipidomics data demonstrate that the observed global reduction of myelin lipid content is not due to an increase of lipid degradation but rather to the reduction of their synthesis by oligodendrocytes. Sulfatide depletion leads to region-specific effects on non-compact myelin, dramatically affecting the paranode (neurofascin 155) and the major inner-tongue myelin protein (myelin-associated glycoprotein). Progressive decline of high molecular weight PLP complexes in CST-/- mice. Loss of ST results in reduced GalCer synthesis and/or increased GalCer degradation. Proposed molecular mechanisms underlying the effects of ST depletion on myelin structure/function, overview); Mus musculus [Palavicini 2016]
- physiological function (CST is involved in sulfatide biosynthesis); Mus musculus [Zhang 2009]
- physiological function (cerebroside sulfotransferase (CST) catalyzes the production of sulfatide, a major class of myelin-specific lipids. Sulfatide plays a critical role in myelin maintenance/function. Sulfatide (ST) promotes the interaction between adjacent PLP extracellular domains. The myelin sheath is a multilamellar, spirally wrapping extension of the plasma membrane of oligodendrocytes (OLs) in the central nervous system (CNS). Sulfatide mediates intraperiod line and myelin-axon junction interactions, and it plays a critical role in maintaining compact myelin, nodal and paranodal homeostasis); Mus musculus [Palavicini 2016]
- physiological function (the enzyme is essential for spermatogenesis); Mus musculus [Nakajima 2013, Suzuki 2010]

Expression:
- down-regulated (altered expression via protein-overload treatment, protein and gene expression of CST is significantly decreased in the liver in a time-dependent manner); Mus musculus [Zhang 2009]
- down-regulated (the activity of galactocerebroside sulfotransferase decreases in a temperature-dependent manner); Mus musculus [Nagai 2010]
- down-regulated (transcript levels are dramatically reduced in BORIS (brother of the regulator of imprinted sites) knockout testes); Mus musculus [Suzuki 2010]
- up-regulated (after 17 h under a 42°C heat stress, GST mRNA increased to 148%); Chlorocebus sabaeus [Niimura 2010]
- up-regulated (after 24 h under a 42°C heat stress, GST mRNA increased to 174%); Canis lupus familiaris [Niimura 2010]
- up-regulated (altered expression via protein-overload treatment, renal expression of CST is markedly increased); Mus musculus [Zhang 2009]
- up-regulated (cell culture under 42°C heat stress for 17 h, increase of gene expression to 148%); Chlorocebus aethiops [Niimura 2010]
- up-regulated (cell culture under 42°C heat stress for 24 h, increase of gene expression to 174%); Canis lupus familiaris [Niimura 2010]
- up-regulated (fenofibrate treatment increases cerebroside sulfotransferase mRNA level in the kidney, heart, liver, and small intestine, but not in brain and colon. Peroxisome proliferator-activated receptor alpha activation induces cerebroside sulfotransferase gene expression); Mus musculus [Nakajima 2013]

Localisation:
- determination of subcellular localization, overview; Mus musculus [Yaghootfam 2007]
- cell surface (minor part of recombinantly expressed enzyme); Mus musculus [Yaghootfam 2007]
- cell surface (only a minor fraction of the enzyme); Mus musculus [Yaghootfam 2007]
- cytosol; Homo sapiens [Honke 1997]
- Golgi apparatus (but no appearance in the trans-Golgi network); Mus musculus [Yaghootfam 2007]
- Golgi apparatus (major part of the enzyme, not to the trans-Golgi network); Mus musculus [Yaghootfam 2007]
- Golgi membrane (major part of the enzyme, the enzyme contains a transmembrane domain); Mus musculus [Yaghootfam 2007]
- microsome; Rattus norvegicus [McKhann 1965]
- plasma membrane (minor part of recombinantly expressed enzyme); Mus musculus [Yaghootfam 2007]

Source tissue:
- brain; Rattus norvegicus, Mus musculus [McKhann 1965, Lingwood 1986, Tennekoon 1978, Sarlieve 1976, Sundaram 1992, Zaruba 1985, Burkart 1977, Hirahara 2000, Yaghootfam 2007, Nakajima 2013, Palavicini 2016]
- carcinoma cell (renal cell carcinoma cell line, SMKT-R3 cells); Homo sapiens [Kobayashi 1994, Honke 1996, Honke 1997]
- colon; Mus musculus [Nakajima 2013]
- COS-7 cell; Chlorocebus aethiops, Chlorocebus sabaeus [Niimura 2010]
- gastric mucosa (reduced expression of the enzyme in the gastric mucosa of chronic gastritis according to the severety of gastric inflammation); Homo sapiens [Hayashi 2007]
- heart; Mus musculus [Nakajima 2013]
- kidney; Rattus norvegicus, Mus musculus, Canis lupus familiaris, Chlorocebus sabaeus [Lingwood 1986, Tennekoon 1985, Hirahara 2000, Zhang 2009, Niimura 2010, Nagai 2010, Nakajima 2013]
- kidney cell line; Canis lupus familiaris [Niimura 2010]
- liver; Homo sapiens, Mus musculus [Mitsuyama 1985, Zhang 2009, Nakajima 2013]
- MDCK cell; Canis lupus familiaris [Niimura 2008, Niimura 2010]
- myelin sheath; Mus musculus [Palavicini 2016]
- pancreas (the glycosphingolipid beta-galactosylceramide-3-O-sulfate is present in the secretory granules of the insulin producing beta-cells); Homo sapiens [Roeske-Nielsen 2009]
- Schwann cell (S16 immortalized Schwann cell line); Homo sapiens [Farrer 1995]
- seminiferous tubule; Mus musculus [Nagai 2010]
- small intestine; Mus musculus [Nakajima 2013]
- spinal cord; Mus musculus [Palavicini 2016]
- stomach (from patients with chronic gastritis); Homo sapiens [Hayashi 2007]
- testis; Rattus norvegicus, Mus musculus [Lingwood 1986, Sakac 1989, Taylor 1987, Hirahara 2000, Nagai 2010]
- testis (CST form FTS is specifically expressed in testes); Mus musculus [Suzuki 2010]

Post-translational modification:
- enzyme is regulated by a phosphorylatio mechanism; Rattus norvegicus [Sakac 1989, Taylor 1987]
- purified enzyme contains bound lipids, consisting primarily of cholesterol and phosphatidylcholine, removal of associated lipids results in loss of activity; Rattus norvegicus [Tennekoon 1985]
- glycoprotein (two N-glycosylation sites at N66 and N312 are present and used); Mus musculus [Yaghootfam 2007]

Variants:
- a sulfatide (ST)-deficient mouse model is generated by disrupting the gene that encodes the enzyme cerebroside sulfotransferase (CST) that catalyzes the last step of ST biosynthesis. CST knockout (CST-/-) mice, which show a complete loss of ST in brain tissue, are born healthy, but begin displaying hindlimb weakness and tremors by 4-6 weeks of age. These defects aggravate with age, causing pronounced tremor and eventual ataxia, that lead to partial or complete paralysis by 12 months of age and eventually result in premature death which typically occurs around 15 months. Molecular fingerprints underlying the myelin phenotypes are described for CST KO mice, including (1) a one-third loss of compact-myelin proteins and major myelin lipids, presumably due to the loss of negative charges from ST species, (2) a striking post-developmental loss of MAG and NF155, and (3) a progressive loss of intermolecular PLP interactions. The tremor and ataxic phenotypes that occur in the absence of ST are a consequence of the loss of NF155 and PLP intermolecular interactions. Loss of ST results in reduced GalCer synthesis and/or increased GalCer degradation. ST depletion leads to a post-developmental disruption of myelin sphingolipid homeostasis. ST depletion leads to a dramatic and progressive loss of NF155 in every CNS region analyzed; Mus musculus [Palavicini 2016]
- N312Q (no activity in comparison to the wild type enzyme in vitro); Mus musculus [Eckhardt 2002]
- N66Q (50% loss of activity in comparison to the wild type enzyme in vitro); Mus musculus [Eckhardt 2002]
- N66Q/N312Q (no activity in comparison to the wild type enzyme in vitro); Mus musculus [Eckhardt 2002]
- rs2267161 (single nucleotide polymorphism located in an exon in the gene encoding CST, heterozygosity confers increased risk of type 2 diabetes); Homo sapiens [Roeske-Nielsen 2009]
- rs42929 (single nucleotide polymorphism located in an intron in the gene encoding CST); Homo sapiens [Roeske-Nielsen 2009]

Subunits:
- dimer (2 * 54000, recombinant HA-tagged enzyme, SDS-PAGE, CST forms homodimers, and dimerization is mediated by the lumenal domain of the enzyme, overview); Mus musculus [Yaghootfam 2007]
- homodimer (calculated, glycerol gradient centrifugation in vitro and fluorescence correlation spectroscopy in vivo); Mus musculus [Yaghootfam 2007]
- monomer (1 * 31000 SDS-PAGE); Mus musculus [Sundaram 1992]
- monomer (1 * 54000 SDS-PAGE); Homo sapiens [Honke 1996]

Molecular weight:
- 110000 Da (recombinant HA-tagged enzyme, analytical ultracentrifugation); Mus musculus [Yaghootfam 2007]
- 28000 Da (gel filtration); Mus musculus [Sundaram 1992]
- 31000 Da (1 * 31000 SDS-PAGE); Mus musculus [Sundaram 1992]
- 47000 Da (determined by SDS-PAGE and Western Blot analysis); Mus musculus [Zhang 2009]
- 54000 Da (1 * 54000 SDS-PAGE); Homo sapiens [Honke 1996]
- 54000 Da (2 * 54000, recombinant HA-tagged enzyme, SDS-PAGE, CST forms homodimers, and dimerization is mediated by the lumenal domain of the enzyme, overview); Mus musculus [Yaghootfam 2007]
- 64000 Da (nondenaturing PAGE); Rattus norvegicus [Tennekoon 1985]

pH optimum:
- 5.8-6; Rattus norvegicus [Tennekoon 1985]
- 6.5; Mus musculus [Burkart 1977]
- 6.5-7; Homo sapiens [Honke 1996]
- 6.8 (activity assay); Mus musculus [Nagai 2010]
- 7; Mus musculus [Sundaram 1992]
- 8; Rattus norvegicus [Taylor 1987]

Temperature optimum:
- 30 °C (an optimized assay); Mus musculus [Burkart 1977]
- 32 °C (activity assay); Mus musculus [Nagai 2010]
- 37 °C (sulfoglycolipid synthesis is optimal at 37°C); Canis lupus familiaris [Niimura 2010]

pI:
- 5.1 (isoelectric foccusing); Rattus norvegicus [Tennekoon 1985]

Thermal stability:
- 37 °C (sulfoglycolipid synthesis is low at 40°C, and decreases to 4% at 42°C); Canis lupus familiaris [Niimura 2010]
- 37 °C (the enzyme in vitro is inactivated at 37°C in the absence of ATP); Rattus norvegicus [Taylor 1987]
- 45 °C (10 min, complete loss of activity); Mus musculus [Sundaram 1992]
- 60 °C (10 min, complete loss of activity); Rattus norvegicus [Tennekoon 1985]

Stability:
- ATP and Triton X-100 stabilize in vitro; Rattus norvegicus [Taylor 1987]
- ethylene glycol, 2-mercaptoethanol, 10 mM ATP and a mixture of phosphatidylcholine and phosphatidylethanolamine ratio 1:1 does not improve stability at -80°C; Mus musculus [Sundaram 1992]

Storage:
- -20°C, 50% glycerol, 0.1% Triton X-100, pH 7.0-7.5, stable for more than 4 weeks; Rattus norvegicus [Tennekoon 1985]
- -80°C, 20% glycerol, stable for 3 months; Homo sapiens [Honke 1996]
- -80°C, 35% loss of activity after 7 days; Mus musculus [Sundaram 1992]
- -80°C, addition of vitamin K + phosphate, stable for 14 days; Mus musculus [Sundaram 1992]

Organic solvents:
- Triton X-100 (0.4% Triton X-100 is optimal for enzyme activity); Mus musculus [Burkart 1977]

Cloning:
- expressed in CHO cells; Homo sapiens [Li 2015]
- expression in CHO-GalT cells or COS cells, enzyme can be expressed in a soluble form, that is active both in vitro and in vivo; Mus musculus [Eckhardt 2002]
- gene Rv1373 is cloned, expressed in Escherichia coli as a recombinant histidine-fusion protein; Mycobacterium tuberculosis [Rivera-Marrero 2002]
- transcripts of the enzyme gene are detected in kidney, brain, testis, small intestine, stomach, liver, and lung, but the enzyme activity does not correlate with the amount of enzyme mRNA; Mus musculus [Hirahara 2000]
- transient or stable expression as GFP-tagged enzyme in CHO-K1 cells, expression of CST fused to a HA-tag or EGFP in BHK cells; Mus musculus [Yaghootfam 2007]
- transient or stable expression of pEGFP-CST in CHO-K1 cell; Mus musculus [Yaghootfam 2007]
- when the cDNA is introduced into a eukaryotic expression vector and transfected into COS-1 cells, the enzyme activity expressed exceeds that in controls by 8-16fold; Homo sapiens [Honke 1997]

Enzyme: EC 2.8.2.11: galactosylceramide sulfotransferase.
KEGG pathways: Sphingolipid metabolism
MetaCyc pathways: gala-series glycosphingolipids biosynthesis
Protein:
- Rattus norvegicus, Mus musculus, Homo sapiens, Mycobacterium tuberculosis, Canis lupus familiaris, Chlorocebus aethiops, Chlorocebus sabaeus [McKhann 1965, Lingwood 1986, Tennekoon 1978, Sarlieve 1976, Sundaram 1992, Sakac 1989, Zaruba 1985, Taylor 1987, Mitsuyama 1985, Tennekoon 1985, Burkart 1977, Kobayashi 1994, Farrer 1995, Honke 1996, Hirahara 2000, Eckhardt 2002, Rivera-Marrero 2002, Zhang 2009, Roeske-Nielsen 2009, Niimura 2010, Nagai 2010, Nakajima 2013, Li 2015]
- GAL3ST1 (A1IGX9); Canis lupus familiaris [Niimura 2008]
- GAL3ST1 (Q99999); Homo sapiens [Honke 1997, Hayashi 2007]
- Gal3st1 (Q9JHE4); Mus musculus [Yaghootfam 2007, Hoshi 2007, Suzuki 2010, Palavicini 2016]

References:
[McKhann 1965] McKhann, G.M.; Levy, R.; Ho, W. Metabolism of sulfatides. I. The effect of galactocerebrosides on the synthesis of sulfatides (1965), Biochem. Biophys. Res. Commun., 20, 109-113.
[Lingwood 1986] Lingwood, C.; Taylor, T. Synthesis and use of galactolipid sulfotransferase substrate-analogue affinity probes: possible localization of the testicular enzyme (1986), Biochem. Cell Biol., 64, 631-637.
[Tennekoon 1978] Tennekoon, G.; McKhann, G.M. Galactocerebroside sulfotransferase: further characterization of the enzyme from rat brain (1978), J. Neurochem., 31, 329-339.
[Sarlieve 1976] Sarlieve, L.L.; Neskovic, N.M.; Rebel, G.; Mandel, P. Solubilization and partial purification of 3-phosphoadenosine-5-phosphosulphate: galactocerebroside sulphotransferase from rat brain (1976), J. Neurochem., 26, 211-215.
[Sundaram 1992] Sundaram, K.S.; Lev, M. Purification and activation of brain sulfotransferase (1992), J. Biol. Chem., 267, 24041-24044.
[Sakac 1989] Sakac, D.; Lingwood, C.A. Modulation of testicular galactolipid sulphotransferase activity by phosphorylation. Stimulation of enzyme activity in vitro by an endogenous kinase (1989), Biochem. J., 261, 423-429.
[Zaruba 1985] Zaruba, M.; Hilt, D.; Tennekoon, G. Inhibition of rat brain galactocerebroside sulfotransferase by triazine aromatic dyes: interaction with the 3-phosphoadenosine 5-phosphosulfate binding site (1985), Biochem. Biophys. Res. Commun., 129, 522-529.
[Taylor 1987] Taylor, T.; Oda, K.; Lingwood, C. Modulation of testicular galactolipid sulfotransferase activity in vitro by ATP (1987), Biochim. Biophys. Acta, 913, 131-137.
[Mitsuyama 1985] Mitsuyama, T.; Gasa, S.; Nojima, T.; Taniguchi, N.; Makita, A. Purification and properties of galactosylceramide sulfatase activator from human liver (1985), J. Biochem., 98, 605-613.
[Tennekoon 1985] Tennekoon, G.; Aitchinson, S.; Zabura, M. Purification and characterization of galactocerebroside sulfotransferase from rat kidney (1985), Arch. Biochem. Biophys., 240, 932-944.
[Burkart 1977] Burkart, T.; Siegrist, H.P.; Herschkowitz, N.N.; Wiesmann, U.N. 3-phosphoadenylylsulfate:galactosylceramide 3-sulfotransferase. An optimized assay in homogenates of developing brain (1977), Biochim. Biophys. Acta, 483, 303-311.
[Kobayashi 1994] Kobayashi, T.; Honke, K.; Gasa, S.; Miyazaki, T.; Tajima, H.; Matsumoto, K.; Nakamura, T.; Makita, A. Hepatocyte growth factor elevates the activity levels of glycolipid sulfotransferases in renal cell carcinoma cells (1994), Eur. J. Biochem., 219, 407-413.
[Farrer 1995] Farrer, R.G.; Warden, M.P.; Quarles, R.H. Effects of brefeldin A on galactosphingolipid synthesis in an immortalized Schwann cell line: evidence for different intracellular locations of galactosylceramide sulfotransferase and ceramide galactosyltransferase activities (1995), J. Neurochem., 65, 1865-1873.
[Honke 1996] Honke, K.; Yamane, M.; Ishii, A.; Kobayashi, T.; Makita, A. Purification and characterization of 3'-phosphoadenosine-5'-phosphosulfate:GalCer sulfotransferase from human renal cancer cells (1996), J. Biochem., 119, 421-427.
[Honke 1997] Honke, K.; Tsuda, M.; Hirahara, Y.; Ishii, A.; Makita, A.; Wada, Y. Molecular cloning and expression of cDNA encoding human 3'-phosphoadenylylsulfate:galactosylceramide 3'-sulfotransferase (1997), J. Biol. Chem., 272, 4864-4868.
[Hirahara 2000] Hirahara, Y.; Tsuda, M.; Wada, Y.; Honke, K. cDNA cloning, genomic cloning, and tissue-specific regulation of mouse cerebroside sulfotransferase (2000), Eur. J. Biochem., 267, 1909-1917.
[Eckhardt 2002] Eckhardt, M.; Fewou, S.N.; Ackermann, I.; Gieselmann, V. N-glycosylation is required for full enzymic activity of the murine galactosylceramide sulphotransferase (2002), Biochem. J., 368, 317-324.
[Rivera-Marrero 2002] Rivera-Marrero, C.A.; Ritzenthaler, J.D.; Newburn, S.A.; Roman, J.; Cummings, R.D. Molecular cloning and expression of a novel glycolipid sulfotransferase in Mycobacterium tuberculosis (2002), Microbiology, 148, 783-792.
[Yaghootfam 2007] Yaghootfam, A.; Sorkalla, T.; Haeberlein, H.; Gieselmann, V.; Kappler, J.; Eckhardt, M. Cerebroside sulfotransferase forms homodimers in living cells (2007), Biochemistry, 46, 9260-9269.
[Niimura 2008] Niimura, Y.; Nagai, K. Metabolic responses of sulfatide and related glycolipids in Madin-Darby canine kidney (MDCK) cells under osmotic stresses (2008), Comp. Biochem. Physiol. B, 149, 161-167.
[Hayashi 2007] Hayashi, A.; Nakashima, K.; Yamagishi, K.; Hoshi, T.; Suzuki, A.; Baba, H. Localization of annexin II in the paranodal regions and Schmidt-Lanterman incisures in the peripheral nervous system (2007), Glia, 55, 1044-1052.
[Hoshi 2007] Hoshi, T.; Suzuki, A.; Hayashi, S.; Tohyama, K.; Hayashi, A.; Yamaguchi, Y.; Takeuchi, K.; Baba, H. Nodal protrusions, increased Schmidt-Lanterman incisures, and paranodal disorganization are characteristic features of sulfatide-deficient peripheral nerves (2007), Glia, 55, 584-594.
[Zhang 2009] Zhang, X.; Nakajima, T.; Kamijo, Y.; Li, G.; Hu, R.; Kannagi, R.; Kyogashima, M.; Aoyama, T.; Hara, A. Acute kidney injury induced by protein-overload nephropathy down-regulates gene expression of hepatic cerebroside sulfotransferase in mice, resulting in reduction of liver and serum sulfatides (2009), Biochem. Biophys. Res. Commun., 390, 1382-1388.
[Roeske-Nielsen 2009] Roeske-Nielsen, A.; Buschard, K.; Manson, J.; Rastam, L.; Lindblad, U. A variation in the cerebroside sulfotransferase gene is linked to exercise-modified insulin resistance and to type 2 diabetes (2009), Exp. Diabetes Res., 2009, 429593.
[Niimura 2010] Niimura, Y.; Moue, T.; Takahashi, N.; Nagai, K.I. Modification of sphingoglycolipids and sulfolipids in kidney cell lines under heat stress: Activation of monohexosylceramide synthesis as a ceramide scavenger (2010), Glycobiology, 20, 710-717.
[Nagai 2010] Nagai, K.I.; Tadano-Aritomi, K.; Niimura, Y.; Ishizuka, I. Development and application of a system for seminolipid metabolism using mouse seminiferous tubules (2010), Glycoconj. J., 27, 181-187.
[Nakajima 2013] Nakajima, T.; Kamijo, Y.; Yuzhe, H.; Kimura, T.; Tanaka, N.; Sugiyama, E.; Nakamura, K.; Kyogashima, M.; Hara, A.; Aoyama, T. Peroxisome proliferator-activated receptor alpha mediates enhancement of gene expression of cerebroside sulfotransferase in several murine organs (2013), Glycoconj. J., 30, 553-560.
[Suzuki 2010] Suzuki, T.; Kosaka-Suzuki, N.; Pack, S.; Shin, D.M.; Yoon, J.; Abdullaev, Z.; Pugacheva, E.; Morse, H.C.; Loukinov, D.; Lobanenkov, V. Expression of a testis-specific form of Gal3st1 (CST), a gene essential for spermatogenesis, is regulated by the CTCF paralogous gene BORIS (2010), Mol. Cell. Biol., 30, 2473-2484.
[Li 2015] Li, W.; Zech, I.; Gieselmann, V.; Mueller, C.E. A capillary electrophoresis method with dynamic pH junction stacking for the monitoring of cerebroside sulfotransferase (2015), J. Chromatogr. A, 1407, 222-227.
[Palavicini 2016] Palavicini, J.P.; Wang, C.; Chen, L.; Ahmar, S.; Higuera, J.D.; Dupree, J.L.; Han, X. Novel molecular insights into the critical role of sulfatide in myelin maintenance/function (2016), J. Neurochem., 139, 40-54 .